Hydrocortisone
Canis lupus familiaris, Comparative Toxicogenomics Database, MeSH D006854

Interactions in context:
- CRH protein results in increased abundance of Hydrocortisone (PMID 2831029)
- INS protein affects the abundance of Hydrocortisone (PMID 1324617)
- Sodium affects the reaction [INS protein affects the abundance of Hydrocortisone] (PMID 1324617)
- POMC protein results in increased abundance of Hydrocortisone (PMID 2831029)

Effects on cell and tissue processes:
- Hydrocortisone results in decreased cell chemotaxis, in Coronary Vessels (PMID 303050)
- Hydrocortisone promotes the reaction [Phenoxybenzamine results in increased vasodilation], in Blood Vessels (PMID 7386142)
- Hydrocortisone results in increased vasodilation, in Cardiovascular System (PMID 27935)
- Hydrocortisone results in increased vasodilation, in Blood Vessels (PMID 998147)
- [Phenoxybenzamine co-treated with Hydrocortisone] results in increased vasodilation, in Cardiovascular System (PMID 27935)
- Phenoxybenzamine promotes the reaction [Hydrocortisone results in increased vasodilation], in Blood Vessels (PMID 998147)
- Propranolol inhibits the reaction [[Hydrocortisone co-treated with Phenoxybenzamine] results in increased vasodilation], in Cardiovascular System (PMID 27935)
